Organism: Homo sapiens

Regulation collected from pathway and interaction resources:
- EIF2AK2 (Interferon-induced, double-stranded RNA-activated protein kinase) acts on [this gene product] [BioGRID, DIP, HINT, HPRD, HuRI, InnateDB, IntAct, Lit-BM-17, Macrophage, PhosphoPoint; PMID 11985496, 16785445, 14585331, 21903422, 29231267, 32707033, 9687506, 11238927, 32296183, 23455922, 24778252, 10988289]
- FOXP3 (Forkhead box protein P3) regulates transcription of [this gene product] [HTRIdb; PMID 20554955]
- hsa-miR-122a;hsa-miR-122 targets the mRNA of [this gene product] [miRTarBase; PMID 21937511]
- hsa-miR-125b targets the mRNA of [this gene product] [miRTarBase, miRecords; PMID 21935352]
- EBER1(EBV) acts on [this gene product] [ncRDeathDB; PMID 16160154, 19886912]
- Binding partners, no direction known: ADARB1 [HINT, HuRI; PMID 33961781, 35914814]; AGO2 [HINT, HPRD, SPIKE; PMID 16424907, 23661684]; COPS6 [HPRD, SPIKE; PMID 16169070]; DICER1 [DOMINO, HINT, HPRD, IntAct, SPIKE; PMID 16424907, 21858095, 23661684, 33961781]; GDF9 [HPRD, SPIKE; PMID 16169070]; LYAR [HINT, IntAct; PMID 33961781, 21516116, 25416956, 31515488]; NKRF [HINT, HuRI, IntAct; PMID 33961781, 34133714, 21900206, 32296183]; [this gene product] [HINT, HPRD, HuRI, IntAct, Lit-BM-17; PMID 15358534, 22214662, 29231267, 16169070, 21900206, 25416956, 32296183]; RB1 [HPRD, SPIKE; PMID 9010216, 16189514]; RIGI [HINT, IntAct; PMID 23870315, 28591694]; RPL36 [HINT, SPIKE; PMID 17353931, 33961781]; SETDB1 [HPRD, SPIKE; PMID 16169070]; STAU1 [HINT, HuRI, IntAct; PMID 33961781, 32296183]; STRBP [HINT, HuRI, IntAct; PMID 33961781, 32296183]; TARBP2 [HINT, HPRD, HuRI, IntAct, Lit-BM-17, SPIKE; PMID 16424907, 25910212, 29231267, 33961781, 21900206, 25416956, 32296183, 24778252]; TP53 [HPRD, SPIKE; PMID 9010216, 16713569]; UBE2I [Lit-BM-17, SPIKE; PMID 22214662, 18624398]; ZMAT4 [HINT, HuRI, IntAct; PMID 33961781, 32296183]

Intercellular roles and location: intracellular

Target: PRKRA
Identifier: O75569
Protein name: Interferon-inducible double-stranded RNA-dependent protein kinase activator A